Pentose phosphate pathway in Cereibacter sphaeroides (strain KD131 / KCTC 12085) (Rhodobacter sphaeroides)

Class: Carbohydrate degradation

Sub-pathway: D-ribose 5-phosphate from D-ribulose 5-phosphate (non-oxidative stage)
Step 1 of 1: Ribose-5-phosphate isomerase A, gene rpiA (RSKD131_1688), UniProt B9KKA1, EC 5.3.1.6
  aldehydo-D-ribose 5-phosphate = D-ribulose 5-phosphate [RHEA:14657]
  Function: Catalyzes the reversible conversion of ribose-5-phosphate to ribulose 5-phosphate.
  Evidence for the pathway: by sequence model

Sub-pathway: D-glyceraldehyde 3-phosphate and beta-D-fructose 6-phosphate from D-ribose 5-phosphate and D-xylulose 5-phosphate (non-oxidative stage)
Step 2 of 3: Transaldolase, gene tal (RSKD131_1899), UniProt B9KKW2, EC 2.2.1.2
  D-sedoheptulose 7-phosphate + D-glyceraldehyde 3-phosphate = D-erythrose 4-phosphate + beta-D-fructose 6-phosphate [RHEA:17053]
  Location: Cytoplasm
  Function: Transaldolase involved in the non-oxidative phase in the pentose phosphate pathway. Catalyzes the reversible conversion of sedoheptulose-7-phosphate and D-glyceraldehyde 3-phosphate into erythrose-4-phosphate and beta-D-fructose 6-phosphate. Transaldolase is important for the balance of metabolites in the pentose-phosphate pathway.
  Evidence for the pathway: by sequence model
